Pathway: IMP biosynthesis via de novo pathway
Organism: Psychrobacter sp. (strain PRwf-1)

Class: Purine metabolism

Sub-pathway: 5-amino-1-(5-phospho-D-ribosyl)imidazole-4-carboxamide from 5-amino-1-(5-phospho-D-ribosyl)imidazole-4-carboxylate
Step 1 of 2: Phosphoribosylaminoimidazole-succinocarboxamide synthase, gene purC (PsycPRwf_2126), UniProt A5WHC5, EC 6.3.2.6
  5-amino-1-(5-phospho-D-ribosyl)imidazole-4-carboxylate + L-aspartate + ATP = (2S)-2-[5-amino-1-(5-phospho-beta-D-ribosyl)imidazole-4-carboxamido]succinate + ADP + phosphate + 2 H(+) [RHEA:22628]
  Evidence for the pathway: by sequence model

Sub-pathway: 5-formamido-1-(5-phospho-D-ribosyl)imidazole-4-carboxamide from 5-amino-1-(5-phospho-D-ribosyl)imidazole-4-carboxamide (10-formyl THF route)
Step 1 of 1: Bifunctional purine biosynthesis protein PurH, gene purH (PsycPRwf_1624), UniProt A5WFX4, EC 2.1.2.3, 3.5.4.10
  (6R)-10-formyltetrahydrofolate + 5-amino-1-(5-phospho-beta-D-ribosyl)imidazole-4-carboxamide = 5-formamido-1-(5-phospho-D-ribosyl)imidazole-4-carboxamide + (6S)-5,6,7,8-tetrahydrofolate [RHEA:22192]
  IMP + H2O = 5-formamido-1-(5-phospho-D-ribosyl)imidazole-4-carboxamide [RHEA:18445]
  Evidence for the pathway: by sequence model

Sub-pathway: IMP from 5-formamido-1-(5-phospho-D-ribosyl)imidazole-4-carboxamide
Step 1 of 1: Bifunctional purine biosynthesis protein PurH, gene purH (PsycPRwf_1624), UniProt A5WFX4, EC 2.1.2.3, 3.5.4.10
  (6R)-10-formyltetrahydrofolate + 5-amino-1-(5-phospho-beta-D-ribosyl)imidazole-4-carboxamide = 5-formamido-1-(5-phospho-D-ribosyl)imidazole-4-carboxamide + (6S)-5,6,7,8-tetrahydrofolate [RHEA:22192]
  IMP + H2O = 5-formamido-1-(5-phospho-D-ribosyl)imidazole-4-carboxamide [RHEA:18445]
  Evidence for the pathway: by sequence model
